# BirA regulon

Organism: Staphylococcus capitis SK14
Source: RegPrecise 3
Regulator type: Transcription factor
Regulation mode: repressor
Size: 8 genes in 3 operons
Method: comparative genomics reconstruction; positions are relative to the first gene's start codon

Regulated operons:
- yhfT-yhfS-SA0535-SA0536. Site: AATGTTAACATATTTATAAATATAGTTTACATA at -43 (score 7.2). Genes: yhfT (STACA0001_0458): putative long chain fatty acid-CoA ligase; yhfS (STACA0001_0457): putative acetyl-CoA c-acetyltransferase; SA0535 (STACA0001_0456): protein VraC; SA0536 (STACA0001_0455): conserved hypothetical protein.
- bioY-SA2076. Site: TATGTAAACTTTTTATTTCTTAAAGTTTACATT at -70 (score 7.8). Genes: bioY (STACA0001_1211): biotin transporter BioY; SA2076 (STACA0001_1212): putative acetyltransferase.
- bioB-SA2076. Site: AATGTAAACTTATAAATATATAAAGTTTACATT at -87 (score 8). Genes: bioB (STACA0001_0034): biotin synthase; SA2076 (STACA0001_0035): hypothetical protein.

Biological process: Biotin biosynthesis
Effector: Biotin
Regulator family: BirA
Regulator locus tag: STACA0001_1704
Regulog: BirA - Staphylococcaceae
